Organism: Homo sapiens
EC: 1.8.-.-
Location: Cytoplasm; Membrane; Single-pass membrane protein; cytoskeleton; centrosome; Isoform 2:Golgi apparatus
General function: Involved in voltage-gated chloride channel activity
Specific function: Can insert into membranes and form poorly selective ion channels that may also transport chloride ions. May play a role in the regulation of transepithelial ion absorption and secretion. Required for normal formation of stereocilia in the inner ear and normal development of the organ of Corti. Is required for the development and/or maintenance of the proper glomerular endothelial cell and podocyte architecture

## Associated metabolites
Chloride ion

## Gene Ontology
Component: cell part; membrane
Function: voltage-gated chloride channel activity; chloride channel activity; anion channel activity; ion channel activity; ion transmembrane transporter activity; substrate-specific transmembrane transporter activity; transmembrane transporter activity; transporter activity
Process: transport; ion transport; anion transport; inorganic anion transport; establishment of localization; chloride transport

## References
PMID 14574404, PMID 14702039, PMID 15489334, PMID 12163479, PMID 10793131, PMID 15184393, PMID 18028448, PMID 20335315

Protein: Chloride intracellular channel protein 5 (gene CLIC5, UniProt Q9NZA1, HMDBP08194, locus 6p12.3)